# SLC35F6
Organism: Homo sapiens
Identifier: Q8N357
Protein name: Solute carrier family 35 member F6

Regulation collected from pathway and interaction resources:
E2F4 (Transcription factor E2F4) induces transcription of SLC35F6 [ARACNe-GTEx, DoRothEA-A, HTRIdb, PAZAR, RegNetwork, TRED, DoRothEA confidence A; PMID 17531812]
hsa-miR-373-3p targets the mRNA of SLC35F6 [miRecords; PMID 15685193]
Binding partners, no direction known: ACP5 [HPRD, SPIKE; PMID 16169070]; ACP6 [HPRD, SPIKE; PMID 16169070]; ALDH2 [HPRD, SPIKE; PMID 16169070]; KIAA0232 [HPRD, SPIKE; PMID 16169070]; MS4A7 [HPRD, SPIKE; PMID 16169070]; NDUFA4L2 [HPRD, SPIKE; PMID 16169070]; OAT [HPRD, SPIKE; PMID 16169070]; SEC11A [HPRD, SPIKE; PMID 16169070]; SEPHS1 [HPRD, SPIKE; PMID 16169070]; SERPINH1 [HPRD, SPIKE; PMID 16169070]; TBPL1 [HPRD, SPIKE; PMID 16169070]

Intercellular roles and location: intracellular, receptor, transmembrane